Reaction class: S3a-S3a:S3a+*-*+S4a:C1b-C1b
KEGG reaction class RC02859 (atom-type changes at the reaction centre, the different atoms and the matched atoms)

[Substrate-product pairs]
  L-Cystine / S-Sulfo-L-cysteine

[Reactions]
  L-Cystine + Sulfate <=> S-Sulfo-L-cysteine + L-Cysteine (R02409)

[Pathways]
  Cysteine and methionine metabolism (rn00270)
  Metabolic pathways (rn01100)
